# Coproporphyrinogen-III oxidase, aerobic (hemF, b2436, UniProt P36553); also called Coprogen oxidase, Coproporphyrinogenase

Organism: Escherichia coli K-12 MG1655
EC: 1.3.3.3
Location: Cytoplasm
General function: Involved in coproporphyrinogen oxidase activity
Specific function: Key enzyme in heme biosynthesis. Catalyzes the oxidative decarboxylation of propionic acid side chains of rings A and B of coproporphyrinogen III

## Metabolites
Carbon dioxide; Coproporphyrin III; Coproporphyrinogen III; Hydrogen ion; Oxygen; Protoporphyrinogen IX; Water

## Gene Ontology
Function: catalytic activity; coproporphyrinogen oxidase activity; oxidoreductase activity; oxidoreductase activity, acting on the CH-CH group of donors; oxidoreductase activity, acting on the CH-CH group of donors, oxygen as acceptor
Process: metabolic process; nitrogen compound metabolic process; oxidation reduction; porphyrin biosynthetic process; porphyrin metabolic process; tetrapyrrole metabolic process

## References
PMID 9278503, PMID 12975365, PMID 16738553, PMID 13129604, PMID 8300522, PMID 9205837